De novo transcriptome analysis unravels tissue-specific expression of candidate genes involved in major secondary metabolite biosynthetic pathways of Plumbago zeylanica: implication for pharmacological potential
De novo transcriptome analysis unravels tissue-specific expression of candidate genes involved in major secondary metabolite biosynthetic pathways of Plumbago zeylanica: implication for pharmacological potential. Balachandran Karpaga Raja Sundari, et al. 3 Biotech. 2020 Jun;10(6):271. PMC7260346, F3

KEGG pathway map showing metabolites and differentially expressed key genes identified in the “Flavonoid biosynthesis” pathway. The fully shaded red boxes represent gene transcripts with high expression in roots of P. zeylanica. The red-colored column also indicates the biosynthesis of specific metabolic compounds at high level. This color-coded map of DEGs corresponds to map00941 in the KEGG database
